# FAA3 (Long-chain-fatty-acid--CoA ligase 3, P39002), Saccharomyces cerevisiae S288c

Lipid metabolism enzyme curated in SwissLipids (SLP:000001033). Curated reactions: 5.

1. ATP + (9Z)-octadecenoate + CoA => (9Z)-octadecenoyl-CoA + diphosphate + AMP (RHEA:33608)
2. CoA + ATP + hexadecanoate => hexadecanoyl-CoA + diphosphate + AMP (RHEA:30752)
3. ATP + CoA + (9Z)-hexadecenoate => diphosphate + (9Z)-hexadecenoyl-CoA + AMP (RHEA:33648)
4. (9Z)-tetradecenoate + ATP + CoA => diphosphate + AMP + (9Z)-tetradecenoyl-CoA (RHEA:33644)
5. ATP + CoA + (9Z,12Z)-octadecadienoate => AMP + diphosphate + (9Z,12Z)-octadecadienoyl-CoA (RHEA:33652)